ModelSEED model template for Gram-positive bacteria, version 7. Each reaction is followed by the functional roles that bring it into a model.

NAD + D-Malate => NADH + CO2 + Pyruvate (rxn00160; conditional)
  requires: D-malic enzyme (EC 1.1.1.83) OR D-malate dehydrogenase (decarboxylating) (EC 1.1.1.83)
NADH + H+ + Butyryl-CoA => NAD + CoA + Butanal (rxn00869; conditional)
Phosphate + Butyryl-CoA => CoA + Butanoylphosphate (rxn00871; conditional)
  requires: phosphotransbutyrylase (EC 2.3.1.19) OR phosphate butyryltransferase (EC 2.3.1.19)
ADP + Butanoylphosphate => ATP + Butyrate (rxn01236; conditional)
  requires: Butyrate kinase (EC 2.7.2.7)
NADP + CoA + Butanal <=> NADPH + H+ + Butyryl-CoA (rxn00870; conditional)
Acetate + Butyryl-CoA => Acetyl-CoA + Butyrate (rxn00875; conditional)
  requires: (Acetyl-CoA:acetoacetyl-CoA transferase, alpha subunit (EC 2.8.3.8) AND Acetyl-CoA:acetoacetyl-CoA transferase, beta subunit (EC 2.8.3.8)) OR Butyrate-acetoacetate CoA-transferase subunit A (EC 2.8.3.9) OR Butyrate-acetoacetate CoA-transferase subunit B (EC 2.8.3.9) OR Acyl-CoA:acetate CoA-transferase, alpha subunit (EC 2.8.3.8) OR Acyl-CoA:acetate CoA transferase (EC 2.8.3.8) OR Acyl-CoA:acetate CoA-transferase, beta subunit (EC 2.8.3.8) OR Acyl-CoA:acetate CoA transferase
ATP + CoA + Butyrate => PPi + AMP + H+ + Butyryl-CoA (rxn00873; conditional)
NAD + 4-Hydroxybutanoate <=> NADH + H+ + 4-Oxobutanoate (rxn01201; conditional)
  requires: NAD-dependent 4-hydroxybutyrate dehydrogenase (EC 1.1.1.61)
NAD + (S,S)-2,3-Butanediol <=> NADH + H+ + ACTN (rxn01686; conditional)
NAD + ACTN <=> NADH + H+ + DTYL (rxn01685; conditional)
  requires: Acetoin (diacetyl) reductase (EC 1.1.1.5)
D-Malate <=> H2O + Maleate (rxn01745; conditional)
Maleate <=> Fumarate (rxn00803; conditional)
  requires: Maleate cis-trans isomerase (EC 5.2.1.1)
NAD + BDOH <=> NADH + H+ + ACTN (rxn02112; conditional)
ACTN <=> (S)-Acetoin (rxn02115; conditional)
(S)-3-Hydroxybutyryl-CoA <=> (R)-3-Hydroxybutanoyl-CoA (rxn02345; conditional)
  requires: 3-hydroxybutyryl-CoA epimerase (EC 5.1.2.3)
NADH + H+ + Butanal => NAD + n-Butanol (rxn02527; conditional)
  requires: NADH-dependent butanol dehydrogenase A (EC 1.1.1.-) OR NADH-dependent butanol dehydrogenase B (EC 1.1.1.-) OR NADH-dependent butanol dehydrogenase
NADPH + H+ + Butanal <=> NADP + n-Butanol (rxn02528; gapfilling)
H2O + Glutaconyl-1-CoA <=> 2-Hydroxyglutaryl-CoA (rxn02768; conditional)
Acetyl-CoA + H+ + 2-Hydroxyglutarate <=> Acetate + 2-Hydroxyglutaryl-CoA (rxn02810; conditional)
Acetyl-CoA + 4-Hydroxybutanoate <=> Acetate + 4-Hydroxybutyryl-CoA (rxn03641; conditional)
  requires: 4-hydroxybutyrate:acetyl-CoA CoA transferase (EC 2.3.1.-)
4-Hydroxybutyryl-CoA <=> H2O + 3-Butenoyl-CoA (rxn03642; conditional)
  requires: 4-hydroxybutanoyl-CoA dehydratase (EC 4.2.1.-)
3-Butenoyl-CoA <=> Crotonyl-CoA (rxn02171; conditional)
  requires: Vinylacetyl-CoA Delta-isomerase (EC 5.3.3.3)
Crotonyl-CoA + FADH2 => FAD + H+ + Butyryl-CoA (rxn00872; conditional)
  requires: Acyl-CoA dehydrogenase (EC 1.3.8.1), Mycobacterial subgroup FadE23 OR Fatty-acyl-CoA oxidase (EC 1.3.3.6), related to yeast fatty acid beta-oxidation enzyme POX1 OR Acyl-CoA dehydrogenase, short-chain specific (EC 1.3.8.1) OR Acyl-CoA dehydrogenase (EC 1.3.8.1), Mycobacterial subgroup FadE1 OR Acyl-CoA dehydrogenase (EC 1.3.8.-), Mycobacterial subgroup FadE13 OR Acyl-CoA dehydrogenase (EC 1.3.8.1), Mycobacterial subgroup FadE2 OR Acyl-CoA dehydrogenase (EC 1.3.8.1), Mycobacterial subgroup FadE4 OR Acyl-CoA dehydrogenase 2 [fadN-fadA-fadE operon] (EC 1.3.8.7) OR Acyl-CoA dehydrogenase (EC 1.3.8.7) OR acyl-CoA dehydrogenase OR butyryl-CoA dehydrogenase (EC 1.3.8.1) OR Acyl-CoA dehydrogenase YdiO
FAD + H+ + 2-Hydroxyglutarate <=> 2-Oxoglutarate + FADH2 (rxn02519; conditional)
H2O + NAD + 3-Butyn-1-al <=> NADH + 2 H+ + 3-Butynoate (rxn03468; gapfilling)
H2O + Poly-beta-hydroxybutyrate <=> H+ + (R)-3-((R)-3-Hydroxybutanoyloxy)butanoate + ((R)-3-Hydroxybutanoyl)(n-2) (rxn06858; conditional)
  requires: Poly-beta-hydroxyalkanoate depolymerase AND Poly(3-hydroxybutyrate) depolymerase precursor (EC 3.1.1.75)
H2O + (R)-3-((R)-3-Hydroxybutanoyloxy)butanoate <=> H+ + 2 (R)-3-Hydroxybutanoate (rxn00038; conditional)
  requires: D(-)-3-hydroxybutyrate oligomer hydrolase (EC 3.1.1.22)
NAD + (R)-3-Hydroxybutanoate <=> NADH + H+ + Acetoacetate (rxn00992; conditional)
  requires: D-beta-hydroxybutyrate dehydrogenase (EC 1.1.1.30) OR 3-hydroxybutyrate dehydrogenase (EC 1.1.1.30)
ATP + CoA + Acetoacetate => PPi + AMP + H+ + Acetoacetyl-CoA (rxn00988; conditional)
  requires: Long-chain-fatty-acid--CoA ligase (EC 6.2.1.3) OR Acetoacetyl-CoA synthetase [leucine] (EC 6.2.1.16) OR Acetoacetyl-CoA synthetase (EC 6.2.1.16)
H2O + Acetoacetyl-CoA => CoA + H+ + Acetoacetate (rxn00989; conditional)
Acetoacetate <=> H2O + 3-Butynoate (rxn00996; conditional)
H+ + (S)-2-Acetolactate => CO2 + (R)-Acetoin (rxn15383; conditional)
  requires: Alpha-acetolactate decarboxylase (EC 4.1.1.5)
NAD + (R,S)-2,3-butanediol <=> NADH + H+ + (R)-Acetoin (rxn21329; conditional)
  requires: 2,3-butanediol dehydrogenase, S-alcohol forming, (R)-acetoin-specific (EC 1.1.1.4)
NAD + BDOH <=> NADH + H+ + (R)-Acetoin (rxn39373; conditional)
  requires: 2,3-butanediol dehydrogenase, S-alcohol forming, (R)-acetoin-specific (EC 1.1.1.4) OR 2,3-butanediol dehydrogenase, R-alcohol forming, (R)- and (S)-acetoin-specific (EC 1.1.1.4)
H2O + Pyrroloquinoline-quinone + 3-Butyn-1-al <=> H+ + PQQH2 + 3-Butynoate (rxn03469; gapfilling)
PQQH2 + 3-Butyn-1-al <=> Pyrroloquinoline-quinone + 3-Butyn-1-ol (rxn03470; gapfilling)

These steps belong to the pathway Butanoate metabolism.